pterostilbene biosynthesis

Organisms with evidence: Vitis vinifera
Source: MetaCyc

Identifier: PWY-6665
Pathway class: Stilbene Biosynthesis
Linked pathways: trans-resveratrol -> resveratrol biosynthesis
Expected taxonomic range: Viridiplantae
Expected taxonomic range: Viridiplantae
References: PMID 20807001, 12150803, 21116625, 21056131, 18799660

Summary:
The compound pterostilbene is a stilbene produced by a number of plants as a defense response compound. Its localization varies in different plant species, it is commonly found in leaves and fruits such as Vitis vinifera and blueberries, in the heartwood of sandalwood trees, and in barks of Guibourtia tessmanii [PMID 12150803]. pterostilbene has been subjected to a number of pharmacological studies because of their known medicinal properties in folk medicine. Its chemical structure is very similar to trans-resveratrol, but because of its double methylated nature it carries higher bioavailability [PMID 21116625], and thus has a higher transport rate into cells. Based on animal studies, pterostilbene has been shown to be effective as an antineoplastic [PMID 21056131] antiinflammatory as well as anti-oxidant agent and all these properties are reviewed in this monograph [PMID 20807001]. In this pathway, the methyltransferase enzymes responsible for the formation of pterostilbene from the precursor trans-resveratrol via 3-methoxy-4',5-dihydroxy-trans-stilbene has been cloned [PMID 18799660].

Reaction steps:
1. S-adenosyl-L-methionine + trans-resveratrol => 3-methoxy-4',5-dihydroxy-trans-stilbene + S-adenosyl-L-homocysteine + H+ (RXN-11895)
   enzyme: resveratrol O-methyltransferase [Vitis vinifera], encoded by ROMT (VIT_12s0028g01880)
2. S-adenosyl-L-methionine + 3-methoxy-4',5-dihydroxy-trans-stilbene => pterostilbene + S-adenosyl-L-homocysteine + H+ (RXN-11896)
   enzyme: 3-methoxy-4',5-dihydroxy-trans-stilbene O-methyltransferase [Vitis vinifera], encoded by ROMT (VIT_12s0028g01880)

Genes (1): ROMT
